5 reactions in ModelSEED biochemistry, ordered through shared intermediates.

1. rxn02360 | trans-4-Hydroxy-L-proline 2-epimerase | trans-4-Hydroxy-L-proline <=> cis-4-Hydroxy-D-proline | EC 5.1.1.8; dG'0 0.0 +/- 0.0 kcal/mol (openTECR)
2. rxn24555 | RXN-8003.c | 2 cis-4-Hydroxy-D-proline + Acceptor <=> 4 H+ + 2 1-Pyrroline-4-hydroxy-2-carboxylate + Donor-H2 | EC 1.5.1.-
3. rxn01635 | 1-Pyrroline-4-hydroxy-2-carboxylate aminohydrolase (decyclizing) | H2O + H+ + 1-Pyrroline-4-hydroxy-2-carboxylate <=> NH3 + 2,5-Dioxopentanoate | EC 3.5.4.22
4. rxn00196 | 2,5-dioxopentanoate:NADP+ 5-oxidoreductase | H2O + NADP + 2,5-Dioxopentanoate => NADPH + 2-Oxoglutarate + 2 H+ | EC 1.2.1.26, 1.2.1.3; dG'0 -9.2 +/- 0.6 kcal/mol (eQuilibrator)
5. rxn40950 | unnamed reaction | O2 + cis-4-Hydroxy-D-proline + Donor-H2 <=> 2 H2O + H+ + 1-Pyrroline-4-hydroxy-2-carboxylate + Acceptor

These steps belong to the MetaCyc pathway trans-4-hydroxy-L-proline degradation II.
Classes: hydroxy-L-proline Degradation; Other Amino Acid Degradation; Amino Acid Degradation; Degradation/Utilization/Assimilation